Mastic Resin
Homo sapiens, Comparative Toxicogenomics Database, MeSH D000069997

Mastic Resin results in decreased expression of protein:
- RELA (PMID 20523344)

Interactions in context:
- [Mastic Resin co-treated with Gemcitabine] results in increased expression of BAX protein (PMID 20523344)
- [Mastic Resin co-treated with Gemcitabine] results in decreased expression of BCL2 protein (PMID 20523344)
- [Mastic Resin co-treated with Gemcitabine] results in increased expression of NFKBIA protein (PMID 20523344)
- Mastic Resin inhibits the reaction [Gemcitabine results in increased expression of RELA protein] (PMID 20523344)

Effects on cell and tissue processes:
- Mastic Resin promotes the reaction [Gemcitabine results in increased apoptotic process], in Pancreas, Cell Line, Tumor (PMID 20523344)
- Mastic Resin promotes the reaction [Gemcitabine results in decreased cell population proliferation], in Pancreas, Cell Line, Tumor (PMID 20523344)
